A Stapled p53 Helix Overcomes HDMX-Mediated Suppression of p53
A Stapled p53 Helix Overcomes HDMX-Mediated Suppression of p53. Federico Bernal, et al. Cancer Cell. ;18(5):411-422. PMC3050021, Figure 8

In the context of HDM2-driven p53 suppression, HDM2 inhibition triggers a surge in p53 levels and induces cancer cell death (A). However, if HDMX is present, p53 can become sequestered in p53-HDMX complexes, limiting the cellular response to HDM2 inhibition (B). When p53-HDMX complex levels are elevated, HDMX inhibition reactivates the p53 pathway and induces cell death (C). However, if cellular levels of p53 are low, targeting HDMX has little to no effect on cell viability (D). When p53 levels are suppressed by HDM2, and HDMX is also expressed, maximal reactivation of the p53 pathway is achieved by combined blockade of HDM2 and HDMX, which elevates p53 levels and blocks formation of inhibitory p53-HDMX complexes, respectively (E). Thus, cancer cell susceptibility to pharmacologic inhibition of HDM2, HDMX, or both targets is determined by the respective levels and interactions of p53, HDM2, and HDMX.

Candidate Homo sapiens genes, from OCR of the figure and alias matching: MDM2, TP53, MDM4
